MNXR192773: reaction in the MetaNetX namespace

Reaction: [Glycine cleavage system H]-N6-octanoyl-L-lysine (MNXM1089646) = Dihydrolipoylprotein (MNXM731215)
Not balanced or not checked.
Compounds:
- [Glycine cleavage system H]-N6-octanoyl-L-lysine (MNXM1089646; keggC:C22159), C8H16NO*, charge 0, SMILES [*]NC(=O)CCCCCCC
- Dihydrolipoylprotein (MNXM731215; keggC:C02972), C8H16NOS2*, charge 0, SMILES [*]NC(=O)CCCC[C@@H](S)CCS

The same reaction in each source database:
- KEGG R12691: [Glycine cleavage system H]-N6-octanoyl-L-lysine <=> Dihydrolipoylprotein
